Organism: Nitrosomonas eutropha (strain DSM 101675 / C91 / Nm57)

Sub-pathway: 7,8-dihydroneopterin triphosphate from GTP
Step 1 of 1: GTP cyclohydrolase FolE2, gene folE2 (Neut_1502), UniProt Q0AFY5, EC 3.5.4.16
  GTP + H2O = 7,8-dihydroneopterin 3'-triphosphate + formate + H(+) [RHEA:17473]
  Function: Converts GTP to 7,8-dihydroneopterin triphosphate.
  Evidence for the pathway: by sequence model

Pathway: 7,8-dihydroneopterin triphosphate biosynthesis (cofactor biosynthesis) in Nitrosomonas eutropha (strain DSM 101675 / C91 / Nm57).
